Candidate Homo sapiens genes, from OCR of the figure and alias matching: EGF, AREG, EGFR, ZEB1

Caption: (a) In E-cells, EGF-EGFR-ERK signaling activates the expression of ZEB1, which suppresses E-cadherin and miR205/200c. Under these conditions, cells exhibit mesenchymal-like characteristics. The red arrows indicate integrated signal strength. (b) In response to ligand-switching from EGF to AREG, the strength of EGFR-ERK signaling temporally decreases. The subsequent ZEB1 downregulation triggers the expression of E-cadherin and miR205/200c, leading to the change from mesenchymal-like to epithelial cell characteristics. Simultaneously, EGFR begins to accumulate on the plasma membrane. (c) AREG-mediated EGFR accumulation on the plasma membrane compensated for the weak association between AREG and EGFR, by which the EGFR-ERK strength of A-cells reaches levels almost equivalent to that of E-cells. On the other hand, A-cells expressed higher levels of miR-205/200c than E-cells and the expression of the ZEB1 protein is suppressed. Under these conditions, cells exhibit epithelial cell characteristics. (d) Ligand-switching from AREG to EGF results in an increase in integrated signal strength of the EGFR-ERK pathway. The alteration inverts the relative expression levels of ZEB1 and miR-205/200c, leading to a change from epithelial to mesenchymal-like cell characteristics. Simultaneously, EGFR on the plasma membrane begins to decrease. After the transitional stage (d), cells re-acquire mesenchymal-like cell characteristics shown in (a).
Paper: Reversible interconversion and maintenance of mammary epithelial cell characteristics by the ligand-regulated EGFR system. Shinji Fukuda, et al. Sci Rep. 2016;6:20209. PMC4735799, F8
Pathway figure: Reversible interconversion and maintenance of mammary epithelial cell characteristics by the ligand-regulated EGFR system
